camphoroquinone
Homo sapiens, Comparative Toxicogenomics Database, MeSH C048339

Interactions in context:
- camphoroquinone inhibits the reaction [Dihydrotestosterone binds to and results in increased activity of AR protein] (PMID 11985887)
